Automatic matches of the figure's words to Homo sapiens gene names (unchecked): IGFBP5, PIWIL1, CTNNB1, ATM

Caption: This model is based on our (12) and others previous published work and current data presented in this article. RASSF1C activates the MEK-ERK1/2 pathway (12), which controls a wide variety of genes that promote cell division and proliferation. Over-expression of RASSF1C up-regulates Piwil1 gene expression (12). Treatment of H1299 lung cancer cells with the MEK-ERK1/2 pathway inhibitor CI1040 resulted in down-regulation of Piwil1 mRNA levels (12). PIWIL1 is widely over-expressed in tumors compared to normal tissue, and it may have important functions in cancer initiation, maintenance, or progression (increased epigenetic gene modification, proliferation and cell migration, and reduced apoptosis). PIWI-like proteins have been shown to interact with PIWI-interacting RNAs (piRNAs) to form complexes that regulate transcriptional and translational repression leading to inhibition of apoptosis, stimulation of cell division and proliferation, and down-regulation of cyclin inhibitors and tumor suppressors (18). Over-expression of PIWIL1 down-regulates IGFBP-5 (18), which is an interacting partner and inhibitor of RASSF1C (19). Thus, co-expression of RASSF1C and IGFBP-5 abrogates the up-regulation of PIWIL1 expression in response to increased RASSF1C, suggesting that IGFBP-5 could block RASSF1C actions through the ERK1/2 pathway resulting in reduced PIWIL1 expression and function. Also, RASSF1C mRNA expression is regulated by AMP and ATM kinases. Various key components of the proposed RASSF1C pathway will be tested to validate this model.
Paper: Evidence that RASSF1C Stimulation of Lung Cancer Cell Proliferation Depends on IGFBP-5 and PIWIL1 Expression Levels. Mark E. Reeves, et al. PLoS One. 2014;9(7):e101679. PMC4090148, Figure 11
Pathway figure: Evidence that RASSF1C Stimulation of Lung Cancer Cell Proliferation Depends on IGFBP-5 and PIWIL1 Expression Levels
